Thiamine diphosphate biosynthesis in Salinispora tropica (strain ATCC BAA-916 / DSM 44818 / JCM 13857 / NBRC 105044 / CNB-440)

Class: Cofactor biosynthesis

Sub-pathway: thiamine phosphate from 4-amino-2-methyl-5-diphosphomethylpyrimidine and 4-methyl-5-(2-phosphoethyl)-thiazole
Step 1 of 1: Thiamine-phosphate synthase, gene thiE (Strop_3889), UniProt A4XBL2, EC 2.5.1.3
  2-[(2R,5Z)-2-carboxy-4-methylthiazol-5(2H)-ylidene]ethyl phosphate + 4-amino-2-methyl-5-(diphosphooxymethyl)pyrimidine + 2 H(+) = thiamine phosphate + CO2 + diphosphate [RHEA:47844]
  2-(2-carboxy-4-methylthiazol-5-yl)ethyl phosphate + 4-amino-2-methyl-5-(diphosphooxymethyl)pyrimidine + 2 H(+) = thiamine phosphate + CO2 + diphosphate [RHEA:47848]
  4-methyl-5-(2-phosphooxyethyl)-thiazole + 4-amino-2-methyl-5-(diphosphooxymethyl)pyrimidine + H(+) = thiamine phosphate + diphosphate [RHEA:22328]
  Cofactors: Mg(2+)
  Function: Condenses 4-methyl-5-(beta-hydroxyethyl)thiazole monophosphate (THZ-P) and 2-methyl-4-amino-5-hydroxymethyl pyrimidine pyrophosphate (HMP-PP) to form thiamine monophosphate (TMP).
  Evidence for the pathway: by sequence model
